The Uncharacterized Prokaryotic 10 - 12 TMS Protein-1 (UPP1) Family (TC 9.B.240)

Transporter Classification Database family. Class 9: Incompletely Characterized Transport Systems; subclass 9.B: Putative transport proteins.

The Uncharacterized Prokaryotic 10 - 12 TMS Protein-1 (UPP1) Family

This family is only distantly related, if at all, to any other family currently (2018) in TCDB. It includes members from both culturable and unculturable bacteria and archaea. Some members show weak similarity with members of the ABC, OPT and P-type ATPase families (C-terminal domain).